RNA chaperones

Organism: Bacillus subtilis 168
Source: SubtiWiki functional category

Parent categories: Information processing > RNA synthesis and degradation

Genes and their functions:
- cspB (BSU_09100): RNA chaperone
   product: major cold-shock protein
   localization: cytoplasm (according to Swiss-Prot), cytoplasma, colocalizes with the ribosomes [PMID 16352840]
- cspC (BSU_05120): RNA chaperone
   product: cold shock protein
   localization: cytoplasm (according to Swiss-Prot)
- cspD (BSU_21930): RNA chaperone
   product: cold shock protein
- fbpB (BSU_04530): RNA chaperone
   product: fur-regulated basic protein, acts as RNA chaperone for fsrA, response to iron limitation
- hfq (BSU_17340): unknown
   product: RNA chaperone
- spoVG (BSU_00490): cell division, control of sporulation initiation
   product: negative effector of asymetric septation
   modification: phosphorylation on (Ser-66 OR Ser-67 OR Thr-68) [PMID 17218307]
